Rpn2 (MGI:MGI:98085)
Organism: Mus musculus
Type: Gene Ontology causal activity model

Annotated activities:
- Rpn2 acts causally upstream of or within protein N-linked glycosylation [PMID 18724378]